HexR regulon
Cupriavidus taiwanensis, RegPrecise 3

Biological process: Central carbohydrate metabolism
Effector: 2-keto-3-deoxy-6-phosphogluconate
Regulator family: RpiR
Regulator locus tag: RALTA_A1157
Regulog: HexR - Ralstonia
Regulator type: Transcription factor
Regulation mode: repressor (activator)
Size: 2 genes in 2 operons
Method: comparative genomics reconstruction; positions are relative to the first gene's start codon

Regulated operons:
- edd. Sites: ATGTAGAGATTCTACAT at -223 (score 5.2); CTGTAGAAAATCTACAG at -71 (score 4.9). Genes: edd (RALTA_A1158): Phosphogluconate dehydratase (EC 4.2.1.12).
- hexR. Sites: CTGTAGATTTTCTACAG at -201 (score 4.9); ATGTAGAATCTCTACAT at -49 (score 5.2). Genes: hexR (RALTA_A1157): Central carbohydrate metabolism transcription regulator HexR, RpiR family.
